EC 3.6.1.6: nucleoside diphosphate phosphatase

Other names: nucleoside-diphosphatase
Class: Hydrolases (EC 3.-.-.-) > Acting on acid anhydrides (EC 3.6.-.-) > In phosphorus-containing anhydrides (EC 3.6.1.-)
Reaction catalysed:
- a ribonucleoside 5'-diphosphate + H2O = a ribonucleoside 5'-phosphate + phosphate + H(+)
Rhea reactions: GDP + H2O = GMP + phosphate + H(+) (RHEA:22156); IDP + H2O = IMP + phosphate + H(+) (RHEA:35207); a ribonucleoside 5'-diphosphate + H2O = a ribonucleoside 5'-phosphate + phosphate + H(+) (RHEA:36799); ADP + H2O = AMP + phosphate + H(+) (RHEA:61436); UDP + H2O = UMP + phosphate + H(+) (RHEA:64876); CDP + H2O = CMP + phosphate + H(+) (RHEA:64880)
Comments:
- The enzyme, which appears to be limited to metazoa, acts on multiple nucleoside diphosphates as well as on D-ribose 5-diphosphate.
- Specificity depends on species and isoform.
Cofactors recorded on its proteins: Mg(2+) (110), Ca(2+) (17), Mn(2+) (3), Co(2+) (2)
Pathways recorded on its proteins:
- Protein modification; protein glycosylation (7)

Swiss-Prot proteins (116 in 106 organisms):
- Ailuropoda melanoleuca (Giant panda): ENTPD5 (D2GZV9)
- Bacillus anthracis: BA_0527 (Q81YV4)
- Bacillus anthracis (strain A0248): BAA_0589 (C3PCY9)
- Bacillus anthracis (strain CDC 684 / NRRL 3495): BAMEG_4078 (C3LHA4)
- Bacillus cereus (strain 03BB102): BCA_0546 (C1EWG2)
- Bacillus cereus (strain AH187): BCAH187_A0583 (B7HU62)
- Bacillus cereus (strain AH820): BCAH820_0510 (B7JNG2)
- Bacillus cereus (strain ATCC 10987 / NRS 248): BCE_0582 (Q73DX8)
- Bacillus cereus (strain ATCC 14579 / DSM 31 / CCUG 7414 / JCM 2152 / NBRC 15305 / NCIMB 9373 / NCTC 2599 / NRRL B-3711): BC_0508 (Q81I89)
- Bacillus cereus (strain B4264): BCB4264_A0531 (B7H9S1)
- Bacillus cereus (strain G9842): BCG9842_B4794 (B7IW18)
- Bacillus cereus (strain Q1): BCQ_0555 (B9J2V8)
- Bacillus cereus (strain ZK / E33L): BCE33L0434 (Q63GB8)
- Bacillus cytotoxicus (strain DSM 22905 / CIP 110041 / 391-98 / NVH 391-98): Bcer98_0449 (A7GKZ6)
- Bacillus licheniformis (strain ATCC 14580 / DSM 13 / JCM 2505 / CCUG 7422 / NBRC 12200 / NCIMB 9375 / NCTC 10341 / NRRL NRS-1264 / Gibson 46): BLi00890 (Q65M90)
- Bacillus mycoides (strain KBAB4) (Bacillus weihenstephanensis): BcerKBAB4_0443 (A9VSS3)
- Bacillus pumilus (strain SAFR-032): BPUM_0817 (A8FB84)
- Bacillus subtilis (strain 168): ygaC (Q796Z1)
- Bacillus thuringiensis (strain Al Hakam): BALH_0460 (A0R9G2)
- Bacillus thuringiensis subsp. konkukian (strain 97-27): BT9727_0438 (Q6HNT2)
- Bacillus velezensis (strain DSM 23117 / BGSC 10A6 / LMG 26770 / FZB42) (Bacillus amyloliquefaciens subsp. plantarum): RBAM_008770 (A7Z2N5)
- Bos taurus (Bovine): ENTPD5 (E1BPW0)
- Caenorhabditis briggsae: mig-23 (Q617Y0)
- Caenorhabditis elegans: apy-1 (Q19202), mig-23 (Q21815), uda-1 (Q9XU84)
- Enterococcus faecalis (strain ATCC 700802 / V583): EF_0697 (Q837X8)
- Gallus gallus (Chicken): ENTPD5 (E1C1L6)
- Geobacillus kaustophilus (strain HTA426): GK0468 (Q5L2S7)
- Geobacillus sp. (strain WCH70): GWCH70_0474 (C5D5T7)
- Geobacillus thermodenitrificans (strain NG80-2): GTNG_0473 (A4IKK1)
- Halalkalibacterium halodurans (strain ATCC BAA-125 / DSM 18197 / FERM 7344 / JCM 9153 / C-125) (Bacillus halodurans): BH0940 (Q9KEB3)
- Homo sapiens (Human): CANT1 (Q8WVQ1), ENTPD4 (Q9Y227), ENTPD5 (O75356), ENTPD6 (O75354)
- Lactiplantibacillus plantarum (strain ATCC BAA-793 / NCIMB 8826 / WCFS1) (Lactobacillus plantarum): lp_1241 (Q88XG4)
- Lactobacillus johnsonii (strain CNCM I-12250 / La1 / NCC 533): LJ_1604 (Q74IG4)
- Lactococcus lactis subsp. cremoris (strain MG1363): llmg_1550 (A2RLF8)
- Lactococcus lactis subsp. cremoris (strain SK11): LACR_1055 (Q02ZN0)
- Lactococcus lactis subsp. lactis (strain IL1403) (Streptococcus lactis): yjjG (Q9CGX3)
- Latilactobacillus sakei subsp. sakei (strain 23K) (Lactobacillus sakei subsp. sakei): LCA_1475 (Q38VK6)
- Ligilactobacillus salivarius (strain UCC118) (Lactobacillus salivarius): LSL_0370 (Q1WV02)
- Listeria innocua serovar 6a (strain ATCC BAA-680 / CLIP 11262): lin1795 (Q92AX3)
- Listeria monocytogenes serotype 4a (strain HCC23): LMHCC_0877 (B8DFN5)
- Listeria monocytogenes serotype 4b (strain CLIP80459): Lm4b_01701 (C1KVY6)
- Listeria monocytogenes serotype 4b (strain F2365): LMOf2365_1711 (Q71YY0)
- Listeria monocytogenes serovar 1/2a (strain ATCC BAA-679 / EGD-e): lmo1687 (Q8Y6J7)
- Listeria welshimeri serovar 6b (strain ATCC 35897 / DSM 20650 / CCUG 15529 / CIP 8149 / NCTC 11857 / SLCC 5334 / V8): lwe1705 (A0AJE1)
- Mesocricetus auratus (Golden hamster): ENTPD5 (Q9QYC8)
- Mus musculus (Mouse): Cant1 (Q8VCF1), Entpd4 (Q9DBT4), Entpd5 (Q9WUZ9), Entpd6 (Q3U0P5)
- Oceanobacillus iheyensis (strain DSM 14371 / CIP 107618 / JCM 11309 / KCTC 3954 / HTE831): OB0899 (Q8CV58)
- Rattus norvegicus (Rat): Cant1 (Q8K4Y7), Entpd5 (Q6P6S9), Entpd6 (Q9ER31)
- Shouchella clausii (strain KSM-K16) (Alkalihalobacillus clausii): ABC1315 (Q5WIF2)
- Staphylococcus aureus (strain COL): SACOL1925 (Q5HEQ7)
- Staphylococcus aureus (strain JH1): SaurJH1_1955 (A6U2X1)
- Staphylococcus aureus (strain JH9): SaurJH9_1921 (A5IU33)
- Staphylococcus aureus (strain MRSA252): SAR1957 (Q6GFJ0)
- Staphylococcus aureus (strain MSSA476): SAS1789 (Q6G867)
- Staphylococcus aureus (strain MW2): MW1807 (Q7A0J0)
- Staphylococcus aureus (strain Mu3 / ATCC 700698): SAHV_1852 (A7X3Y3)
- Staphylococcus aureus (strain Mu50 / ATCC 700699): SAV1867 (Q99T12)
- Staphylococcus aureus (strain N315): SA1684 (Q7A4T2)
- Staphylococcus aureus (strain NCTC 8325 / PS 47): SAOUHSC_02004 (Q2G2M8)
- Staphylococcus aureus (strain Newman): NWMN_1759 (A6QI49)
- Staphylococcus aureus (strain USA300 / TCH1516): USA300HOU_1862 (A8YY39)
- Staphylococcus aureus (strain USA300): SAUSA300_1848 (Q2FFM8)
- Staphylococcus aureus (strain bovine RF122 / ET3-1): SAB1800c (Q2YU19)
- Staphylococcus carnosus (strain TM300): Sca_1440 (B9DMW9)
- Staphylococcus epidermidis (strain ATCC 12228 / FDA PCI 1200): SE_1551 (Q8CRW4)
- Staphylococcus epidermidis (strain ATCC 35984 / DSM 28319 / BCRC 17069 / CCUG 31568 / BM 3577 / RP62A): SERP1405 (Q5HN67)
- Staphylococcus haemolyticus (strain JCSC1435): SH1094 (Q4L7H2)
- Staphylococcus saprophyticus subsp. saprophyticus (strain ATCC 15305 / DSM 20229 / NCIMB 8711 / NCTC 7292 / S-41): SSP0926 (Q49YR2)
- Streptococcus agalactiae serotype III (strain NEM316): gbs0446 (Q8E6W2)
- Streptococcus agalactiae serotype Ia (strain ATCC 27591 / A909 / CDC SS700): SAK_0492 (Q3K2X3)
- Streptococcus agalactiae serotype V (strain ATCC BAA-611 / 2603 V/R): SAG0411 (Q8E1E5)
- Streptococcus equi subsp. equi (strain 4047): SEQ_1718 (C0M6F4)
- Streptococcus equi subsp. zooepidemicus (strain H70): SZO_04220 (C0MH45)
- Streptococcus equi subsp. zooepidemicus (strain MGCS10565): Sez_1542 (B4U4F8)
- Streptococcus gordonii (strain Challis / ATCC 35105 / BCRC 15272 / CH1 / DL1 / V288): SGO_0625 (A8AVW8)
- Streptococcus mutans serotype c (strain ATCC 700610 / UA159): SMU_1781 (Q8DSK1)
- Streptococcus pneumoniae (strain 70585): SP70585_1984 (C1C9H3)
- Streptococcus pneumoniae (strain ATCC 700669 / Spain 23F-1): SPN23F19250 (B8ZNK8)
- Streptococcus pneumoniae (strain ATCC BAA-255 / R6): spr1719 (Q8DNH5)
- Streptococcus pneumoniae (strain CGSP14): SPCG_1878 (B2ILZ2)
- Streptococcus pneumoniae (strain Hungary19A-6): SPH_2045 (B1I8B0)
- Streptococcus pneumoniae (strain JJA): SPJ_1836 (C1CGD3)
- Streptococcus pneumoniae (strain P1031): SPP_1932 (C1CML6)
- Streptococcus pneumoniae (strain Taiwan19F-14): SPT_1848 (C1CTD2)
- Streptococcus pneumoniae serotype 19F (strain G54): SPG_1812 (B5E217)
- Streptococcus pneumoniae serotype 2 (strain D39 / NCTC 7466): SPD_1706 (Q04IQ6)
- Streptococcus pneumoniae serotype 4 (strain ATCC BAA-334 / TIGR4): SP_1903 (Q97NV6)
- Streptococcus pyogenes serotype M1: SPy_1608 (Q99YP1)
- Streptococcus pyogenes serotype M12 (strain MGAS2096): MGAS2096_Spy1342 (Q1JAL4)
- Streptococcus pyogenes serotype M12 (strain MGAS9429): MGAS9429_Spy1315 (Q1JKR7)
- Streptococcus pyogenes serotype M18 (strain MGAS8232): spyM18_1617 (Q7CMZ3)
- Streptococcus pyogenes serotype M2 (strain MGAS10270): MGAS10270_Spy1437 (Q1JFQ7)
- Streptococcus pyogenes serotype M28 (strain MGAS6180): M28_Spy1362 (Q48S38)
- Streptococcus pyogenes serotype M3 (strain ATCC BAA-595 / MGAS315): SpyM3_1356 (P0DH22)
- Streptococcus pyogenes serotype M3 (strain SSI-1): SPs0505 (P0DH23)
- Streptococcus pyogenes serotype M4 (strain MGAS10750): MGAS10750_Spy1430 (Q1J5K6)
- Streptococcus pyogenes serotype M49 (strain NZ131): Spy49_1243 (B5XMG7)
- Streptococcus pyogenes serotype M5 (strain Manfredo): SpyM50469 (A2RD86)
- Streptococcus pyogenes serotype M6 (strain ATCC BAA-946 / MGAS10394): M6_Spy1367 (Q5XAR1)
- Streptococcus sanguinis (strain SK36): SSA_1832 (A3CPV9)
- Streptococcus suis (strain 05ZYH33): SSU05_0445 (A4VTH2)
- Streptococcus suis (strain 98HAH33): SSU98_0432 (A4VZQ1)
- Streptococcus thermophilus (strain ATCC BAA-250 / LMG 18311): stu0374 (Q5M5S9)
- Streptococcus thermophilus (strain ATCC BAA-491 / LMD-9): STER_0421 (Q03M63)
- Streptococcus thermophilus (strain CNRZ 1066): str0374 (Q5M192)
- Streptococcus uberis (strain ATCC BAA-854 / 0140J): SUB1373 (B9DV30)
